# ormdl3, ORMDL sphingolipid biosynthesis regulator 3 (Danio rerio)

Lipid-related gene in the LIPID MAPS Proteome Database (LMP011887). Gene ID 450067. UniProt Q5XJR6.

Synonyms: zgc:101654
Alternate names: ORM1-like protein 3
Function: Negative regulator of sphingolipid synthesis. {ECO:0000250}.
Similarity: Belongs to the ORM family. {ECO:0000305}.
Subcellular Location: Endoplasmic reticulum membrane {ECO:0000250}; Multi-pass membrane protein {ECO:0000250}.
GO process: ceramide metabolic process (ISS)
GO component: endoplasmic reticulum (ISS); integral component of membrane (IEA); SPOTS complex (ISS)
Domains: ORMDL family